MNXR149590: 10-deoxymethymycin,reduced ferredoxin:oxygen oxidoreductase (methymycin-forming)

Reaction: 10-deoxymethymycin + 2 a reduced ferredoxin [iron-sulfur] cluster + 2 H(+) + O2 = methymycin + 2 an oxidized ferredoxin [iron-sulfur] cluster + H2O
Mass and charge balanced.
Compounds:
- 10-deoxymethymycin (MNXM1363803; chebi:63307), C25H44NO6, charge 1, SMILES CC[C@H]1OC(=O)[C@H](C)[C@@H](O[C@@H]2O[C@H](C)C[C@H]([NH+](C)C)[C@H]2O)[C@@H](C)C[C@@H](C)C(=O)/C=C/[C@H]1C
- a reduced ferredoxin [iron-sulfur] cluster (MNXM169; metacycM:Reduced-ferredoxins), Fe2S2*8, charge 1, SMILES [*][*][Fe+2]1([*][*])[S-2][Fe+3]([*][*])([*][*])[S-2]1
- H(+) (MNXM1; mnx:PROTON), H, charge 1, SMILES [H+]
- O2 (MNXM735438; chebi:15379), O2, charge 0, SMILES O=O
- methymycin (MNXM1364044; chebi:77352), C25H44NO7, charge 1, SMILES CC[C@H]1OC(=O)[C@H](C)[C@@H](O[C@@H]2O[C@H](C)C[C@H]([NH+](C)C)[C@H]2O)[C@@H](C)C[C@@H](C)C(=O)/C=C/[C@]1(C)O
- an oxidized ferredoxin [iron-sulfur] cluster (MNXM178; metacycM:Oxidized-ferredoxins), Fe2S2*8, charge 2, SMILES [*][*][Fe+3]1([*][*])[S-2][Fe+3]([*][*])([*][*])[S-2]1
- H2O (WATER; mnx:WATER), H2O, charge 0, SMILES [H]O[H]
EC numbers: 1.14.15.33 (pikromycin synthase)

The same reaction in each source database:
- KEGG R06463 (10-deoxymethymycin,reduced ferredoxin:oxygen oxidoreductase (methymycin-forming)): 10-Deoxymethymycin + 2 Reduced ferredoxin + Oxygen + 2 H+ <=> Methymycin + 2 Oxidized ferredoxin + H2O
- MetaCyc RXN-15100: 10-deoxymethymycin + dioxygen + 2 a reduced ferredoxin [iron-sulfur] cluster + 2 H+ => methymycin + 2 an oxidized ferredoxin [iron-sulfur] cluster + H2O
